# senS regulon

Organism: Bacillus subtilis 168
Source: SubtiWiki

transcriptional regulator

Activated targets (1):
- scoC (BSU_09990), transcriptional repressor (MarR family)

Regulator gene: transcriptional regulator (repressor of ScoC)
Function: regulation of extracellular enzyme genes
Locus: BSU_08810
